ZNF449 (zinc finger protein 449)
Homo sapiens, CollecTRI2

Regulator class: DNA-binding transcription factor
Content: signed links from curated resources and from text mining of abstracts (ExTRI2); counts in brackets are statements of an increase or a decrease

Activated targets (3):
- COL2A1 (collagen type II alpha 1 chain): ExTRI2 (2 up, 0 down); PMID 25546433
- SOX6 (SRY-box transcription factor 6): ExTRI2 (3 up, 0 down); PMID 25546433
- SOX9 (SRY-box transcription factor 9): ExTRI2 (3 up, 0 down); PMID 25546433
